SBML model, repository biomodels-net/path2models: Bile secretion (part 2 of 2)

Organism: Homo sapiens
Annotated as: KEGG hsa04976, GO:0032782

Model of “Bile secretion” in “Homo sapiens (human)”
Bile is a vital secretion, essential for digestion and absorption of fats and fat-soluble vitamins in the small intestine. Moreover, bile is an important route of elimination for excess cholesterol and many waste product, bilirubin, drugs and toxic compounds. Bile secretion depends on the function of membrane transport systems in hepatocytes and cholangiocytes and on the structural and functional integrity of the biliary tree. The hepatocytes generate the so-called primary bile in their canaliculi. Cholangiocytes modify the canalicular bile by secretory and reabsorptive processes as bile passes through the bile ducts. The main solutes in bile are bile acids, which stimulate bile secretion osmotically, as well as facilitate the intestinal absorption of dietary lipids by their detergent properties. Bile acids are also important signalling molecules. Through the activation of nuclear receptors, they regulate their own synthesis and transport rates.
Original Entry
KGML comment: “Creation date: Jan 13, 2011 17:49:04 +0900 (GMT+09:00)”
KGML version was: 0.71

- AZT: symbol qual_AZT_1; KEGG C00695; KEGG C05122; KEGG C01921; KEGG D01421; KEGG C01405; KEGG D00224; KEGG D00247; KEGG C00575. Original Kegg Entry 3alpha,7alpha,12alpha-Trihydroxy-5beta-cholanic acid All given names: Cholic acid Cholate 3alpha,7alpha,12alpha-Trihydroxy-5beta-cholanate 3alpha,7alpha,12alpha-Trihydroxy-5beta-cholanic acid Formula: C24H40O5 Cholyltaurine All given names: Taurocholate Taurocholic acid Cholyltaurine Formula: C26H45NO8S 3alpha,7alpha,12alpha-Trihydroxy-5beta-cholan-24-oylglycine All given names: Glycocholate Glycocholic acid 3alpha,7alpha,12alpha-Trihydroxy-5beta-cholan-24-oylglycine Formula: C26H43NO6 Paraaminohippurate (TN) All given names: Sodium p-aminophippurate (JAN) Aminohippurate so
- SLC5A1: symbol qual_SLC5A1; KEGG hsa:6523; GeneID 6523; OMIM:182380; Ensembl ENSG00000100170; UniProt P13866 SLC5A1; hgnc HGNC:11036. Original Kegg Entry Description for “SLC5A1, D22S675, NAGT, SGLT1”: solute carrier family 5 (sodium/glucose cotransporter), member 1
- SLC2A1: symbol qual_SLC2A1; KEGG hsa:6513; GeneID 6513; OMIM:138140; Ensembl ENSG00000117394; UniProt P11166 SLC2A1; UniProt Q59GX2; hgnc HGNC:11005. Original Kegg Entry Description for “SLC2A1, DYT17, DYT18, GLUT, GLUT1, GLUT1DS, MGC141895, MGC141896, PED”: solute carrier family 2 (facilitated glucose transporter), member 1
- Glucose: symbol qual_Glucose; KEGG C00031; CHEBI:4167. Original Kegg Entry Glucose All given names: D-Glucose Grape sugar Dextrose Glucose Formula: C6H12O6
- AQP8: symbol qual_AQP8; KEGG hsa:343; GeneID 343; OMIM:603750; Ensembl ENSG00000103375; UniProt O94778 AQP8; hgnc HGNC:642. Original Kegg Entry Description for “AQP8, AQP-8”: aquaporin 8
- 3TC: symbol qual_SId_TC; KEGG C07512; KEGG C11310; KEGG C01996; KEGG C06810; KEGG D00295; KEGG C00114; KEGG C03758; KEGG D00318. Original Kegg Entry Tetraethylammonium Formula: C8H20N Cyperquat All given names: 1-Methyl-4-phenylpyridinium N-Methyl-4-phenylpyridine Cyperquat Formula: C12H12N O-Acetylcholine All given names: Acetylcholine O-Acetylcholine Formula: C7H16NO2 Aciclovir All given names: Acyclovir Aciclovir Formula: C8H11N5O3 Tagamet (TN) All given names: Cimetidine (JP16/USP/INN) Tagamet (TN) Formula: C10H16N6S Bilineurine All given names: Choline Bilineurine Formula: C5H14NO 2-(3,4-Dihydroxyphenyl)ethylamine All given names: Dopamine 4-(2-Aminoethyl)-1,2-benzenediol 4-(2-Aminoethyl)benzene-1,2-diol 3,4-Dihydr
- AZT: symbol qual_AZT_2; KEGG C05122; KEGG C01921; KEGG C05465; KEGG C05466; KEGG C11277; KEGG D01421; KEGG C06880; KEGG C06890. Original Kegg Entry Cholyltaurine All given names: Taurocholate Taurocholic acid Cholyltaurine Formula: C26H45NO8S 3alpha,7alpha,12alpha-Trihydroxy-5beta-cholan-24-oylglycine All given names: Glycocholate Glycocholic acid 3alpha,7alpha,12alpha-Trihydroxy-5beta-cholan-24-oylglycine Formula: C26H43NO6 Chenodeoxycholoyltaurine All given names: Taurochenodeoxycholate Taurochenodeoxycholic acid Chenodeoxycholoyltaurine Formula: C26H45NO6S Chenodeoxyglycocholate All given names: Glycochenodeoxycholate Glycochenodeoxycholic acid Chenodeoxyglycocholate Formula: C26H43NO5 9-(2-Phosphonylmethoxyethyl)ad
- Phospholipid: symbol qual_Phospholipid; KEGG C00865; CHEBI:16247. Original Kegg Entry Phospholipid Formula: C5H6O8PR3
- NR0B2: symbol qual_NR0B2; KEGG hsa:8431; GeneID 8431; OMIM:604630; Ensembl ENSG00000131910; UniProt Q15466 NR0B2; UniProt F1D8P5 NR0B2; hgnc HGNC:7961. Original Kegg Entry Description for “NR0B2, FLJ17090, SHP, SHP1”: nuclear receptor subfamily 0, group B, member 2
- LTC4: symbol qual_LTC4; KEGG C05122; KEGG C01921; KEGG C05465; KEGG C05466; KEGG C06804; KEGG D01421; KEGG C03033; KEGG C11587. Original Kegg Entry Cholyltaurine All given names: Taurocholate Taurocholic acid Cholyltaurine Formula: C26H45NO8S 3alpha,7alpha,12alpha-Trihydroxy-5beta-cholan-24-oylglycine All given names: Glycocholate Glycocholic acid 3alpha,7alpha,12alpha-Trihydroxy-5beta-cholan-24-oylglycine Formula: C26H43NO6 Chenodeoxycholoyltaurine All given names: Taurochenodeoxycholate Taurochenodeoxycholic acid Chenodeoxycholoyltaurine Formula: C26H45NO6S Chenodeoxyglycocholate All given names: Glycochenodeoxycholate Glycochenodeoxycholic acid Chenodeoxyglycocholate Formula: C26H43NO5 Paracetamol All given names: A
- CYP3A4: symbol qual_CYP3A4; KEGG hsa:1576; GeneID 1576; OMIM:124010; Ensembl ENSG00000160868; UniProt P08684 CYP3A4; UniProt Q6GRK0; hgnc HGNC:2637; EC 1.14.13.32. Original Kegg Entry Description for “CYP3A4, CP33, CP34, CYP3A, CYP3A3, CYPIIIA3, CYPIIIA4, HLP, MGC126680, NF-25, P450C3, P450PCN1”: cytochrome P450, family 3, subfamily A, polypeptide 4 (EC:1.14.13.67 1.14.13.97 1.14.13.32)
- UGT2B4: symbol qual_UGT2B4; KEGG hsa:7363; GeneID 7363; OMIM:600067; Ensembl ENSG00000156096; UniProt P06133 UGT2B4; hgnc HGNC:12553; EC 2.4.1.17. Original Kegg Entry Description for “UGT2B4, HLUG25, UDPGT2B4, UDPGTH1, UGT2B11”: UDP glucuronosyltransferase 2 family, polypeptide B4 (EC:2.4.1.17)
- SULT2A1: symbol qual_SULT2A1; KEGG hsa:6822; GeneID 6822; OMIM:125263; Ensembl ENSG00000105398; UniProt Q06520 SULT2A1; UniProt A8K015; hgnc HGNC:11458; EC 2.8.2.14. Original Kegg Entry Description for “SULT2A1, DHEA-ST, DHEAS, HST, ST2, ST2A1, ST2A3, STD, hSTa”: sulfotransferase family, cytosolic, 2A, dehydroepiandrosterone (DHEA)-preferring, member 1 (EC:2.8.2.14)
- SLC27A5: symbol qual_SLC27A5; KEGG hsa:10998; GeneID 10998; OMIM:603314; Ensembl ENSG00000083807; UniProt Q9Y2P5 SLC27A5; hgnc HGNC:10999; EC 6.2.1.7. Original Kegg Entry Description for “SLC27A5, ACSB, ACSVL6, FACVL3, FATP5, FLJ22987, VLACSR, VLCS-H2, VLCSH2”: solute carrier family 27 (fatty acid transporter), member 5 (EC:6.2.1.7)
- BAAT: symbol qual_BAAT; KEGG hsa:570; GeneID 570; OMIM:602938; Ensembl ENSG00000136881; UniProt Q14032 BAAT; hgnc HGNC:932; EC 3.1.2.2; EC 2.3.1.65. Original Kegg Entry Description for “BAAT, BACAT, BAT, FLJ20300, MGC104432”: bile acid CoA: amino acid N-acyltransferase (glycine N-choloyltransferase) (EC:2.3.1.65 3.1.2.2)
- SLC9A3: symbol qual_SLC9A3; KEGG hsa:6550; GeneID 6550; OMIM:182307; Ensembl ENSG00000066230; UniProt P48764 SLC9A3; hgnc HGNC:11073. Original Kegg Entry Description for “SLC9A3, MGC126718, MGC126720, NHE3”: solute carrier family 9 (sodium/hydrogen exchanger), member 3
- OSTalpha: symbol qual_OSTalpha; KEGG hsa:200931; GeneID 200931; OMIM:612084; Ensembl ENSG00000163959; UniProt Q86UW1 SLC51A. Original Kegg Entry Description for “OSTalpha, MGC39807, OSTA”: organic solute transporter alpha
- OSTBETA: symbol qual_OSTBETA; KEGG hsa:123264; GeneID 123264; OMIM:612085; Ensembl ENSG00000186198; UniProt Q86UW2 SLC51B. Original Kegg Entry Description for “OSTBETA, FLJ26090, MGC118959, MGC118960, MGC118961, OSTB”: organic solute transporter beta
- GSH: symbol qual_GSH_1; KEGG C00695; KEGG C02528; KEGG C05122; KEGG C01921; KEGG C05465; KEGG C05466; KEGG C00288; KEGG C00051. Original Kegg Entry 3alpha,7alpha,12alpha-Trihydroxy-5beta-cholanic acid All given names: Cholic acid Cholate 3alpha,7alpha,12alpha-Trihydroxy-5beta-cholanate 3alpha,7alpha,12alpha-Trihydroxy-5beta-cholanic acid Formula: C24H40O5 Chenodiol All given names: Chenodeoxycholate Chenodeoxycholic acid 3alpha,7alpha-Dihydroxy-5beta-cholanic acid Chenodiol Formula: C24H40O4 Cholyltaurine All given names: Taurocholate Taurocholic acid Cholyltaurine Formula: C26H45NO8S 3alpha,7alpha,12alpha-Trihydroxy-5beta-cholan-24-oylglycine All given names: Glycocholate Glycocholic acid 3alpha,7alpha,12alpha-Trihydr
- T4: symbol qual_T4; KEGG C00695; KEGG C02528; KEGG C05122; KEGG C01921; KEGG C05465; KEGG C05466; KEGG C11363; KEGG C11587. Original Kegg Entry 3alpha,7alpha,12alpha-Trihydroxy-5beta-cholanic acid All given names: Cholic acid Cholate 3alpha,7alpha,12alpha-Trihydroxy-5beta-cholanate 3alpha,7alpha,12alpha-Trihydroxy-5beta-cholanic acid Formula: C24H40O5 Chenodiol All given names: Chenodeoxycholate Chenodeoxycholic acid 3alpha,7alpha-Dihydroxy-5beta-cholanic acid Chenodiol Formula: C24H40O4 Cholyltaurine All given names: Taurocholate Taurocholic acid Cholyltaurine Formula: C26H45NO8S 3alpha,7alpha,12alpha-Trihydroxy-5beta-cholan-24-oylglycine All given names: Glycocholate Glycocholic acid 3alpha,7alpha,12alpha-Trihydr
- AQP4: symbol qual_AQP4; KEGG hsa:361; GeneID 361; OMIM:600308; Ensembl ENSG00000171885; UniProt P55087 AQP4; UniProt F1DSG4; hgnc HGNC:637. Original Kegg Entry Description for “AQP4, HMIWC2, MGC22454, MIWC”: aquaporin 4
- AQP1: symbol qual_AQP1; KEGG hsa:358; GeneID 358; OMIM:107776; Ensembl ENSG00000240583; UniProt P29972 AQP1; UniProt F5GY19 AQP1; UniProt E7EM69 AQP1; UniProt E9PC21 AQP1. Original Kegg Entry Description for “AQP1, AQP-CHIP, CHIP28, CO, MGC26324”: aquaporin 1 (Colton blood group)
- ABCG2: symbol qual_ABCG2; KEGG hsa:9429; GeneID 9429; OMIM:603756; Ensembl ENSG00000118777; UniProt Q9UNQ0 ABCG2; hgnc HGNC:74. Original Kegg Entry Description for “ABCG2, ABC15, ABCP, BCRP, BCRP1, BMDP, CD338, CDw338, EST157481, MGC102821, MRX, MXR, MXR1”: ATP-binding cassette, sub-family G (WHITE), member 2
- DM: symbol qual_DM; KEGG C02538; KEGG C08357; KEGG D07776; KEGG D01264; KEGG D03899; KEGG D01275; KEGG D07901; KEGG D02214. Original Kegg Entry Estrone 3-sulfate Formula: C18H22O5S Estradiol-17beta 3-sulfate Formula: C18H24O5S DaunoXome (TN) All given names: Daunorubicin (INN) DM DaunoXome (TN) Formula: C27H29NO10 Cerubidine (TN) All given names: Daunorubicin hydrochloride (JP16/USP) Cerubidine (TN) Formula: C27H29NO10. HCl Adriblastina (TN) All given names: Doxorubicin (USAN/INN) ADR Adriblastina (TN) Formula: C27H29NO11 Rubex (TN) All given names: Doxorubicin hydrochloride (JP16/USP) Adriacin (TN) Adriamycin (TN) Doxil (TN) Rubex (TN) Formula: C27H29NO11. HCl Farmorubicin (TN) All given names: Epirubicin (INN) Fa
- DM: symbol qual_DM_1; KEGG D00214; KEGG D07448; KEGG D07661; KEGG D00570; KEGG D00184; KEGG D07776; KEGG D00298; KEGG D07845. Original Kegg Entry Cosmegen (TN) All given names: Actinomycin D (JP16) Dactinomycin (USP) Cosmegen (TN) Formula: C62H86N12O16 Laroxyl (TN) All given names: Amitriptyline (INN) Laroxyl (TN) Formula: C20H23N Cerivastatin (INN) Formula: C26H34FNO5 Colchicine (TN) All given names: Colchicine (JP16/USP) Colchicine (TN) Formula: C22H25NO6 Sandimmune (TN) All given names: Ciclosporin (JP16) Cyclosporine (USP) Gengraf (TN) Neoral (TN) Restasis (TN) Sandimmune (TN) Formula: C62H111N11O12 DaunoXome (TN) All given names: Daunorubicin (INN) DM DaunoXome (TN) Formula: C27H29NO10 Lanoxin (TN) All given nam
- SLC4A5: symbol qual_SLC4A5; KEGG hsa:57835; GeneID 57835; OMIM:606757; Ensembl ENSG00000188687; UniProt Q9BY07 SLC4A5; hgnc HGNC:18168. Original Kegg Entry Description for “SLC4A5, MGC129662, NBC4”: solute carrier family 4, sodium bicarbonate cotransporter, member 5
- LTC4: symbol qual_LTC4_1; KEGG C06804; KEGG D01421; KEGG C03033; KEGG C11587; KEGG C05503; KEGG C07051; KEGG C02166; KEGG C01937. Original Kegg Entry Paracetamol All given names: Acetaminophen Paracetamol Formula: C8H9NO2 Paraaminohippurate (TN) All given names: Sodium p-aminophippurate (JAN) Aminohippurate sodium (USP) p-Aminohippurate sodium Paraaminohippurate (TN) Formula: C9H9N2O3. Na beta-D-Glucuronide All given names: beta-D-Glucuronoside O-beta-D-glucuronoside Glucuronide beta-D-Glucuronide Formula: C6H9O7R Cyclo[D-trp-D-asp-L-pro-D-val-L-leu] All given names: BQ 123 Cyclo[D-trp-D-asp-L-pro-D-val-L-leu] Formula: C31H42N6O7 17beta-Estradiol 3-(beta-D-glucuronide) All given names: Estradiol-17beta 3-glucuronide 17be
- KCNN2: symbol qual_KCNN2; KEGG hsa:3781; GeneID 3781; OMIM:605879; Ensembl ENSG00000080709; UniProt Q9H2S1 KCNN2; UniProt Q6PJI0 KCNN2; hgnc HGNC:6291. Original Kegg Entry Description for “KCNN2, KCa2.2, SK2, SKCA2, hSK2”: potassium intermediate/small conductance calcium-activated channel, subfamily N, member 2
- Secondary bile acid biosynthesis: symbol qual_Secondary_bile_acid_biosynthesis; KEGG ko00121; EC 3.5.1.24. Original Kegg Entry Secondary bile acid biosynthesis
- Fat digestion and absorption: symbol qual_Fat_digestion_and_absorption; KEGG hsa04975; GO:0044241; GO:0030299. Original Kegg Entry Fat digestion and absorption - Homo sapiens (human)
- RXRA: symbol qual_RXRA; KEGG hsa:6256; GeneID 6256; OMIM:180245; Ensembl ENSG00000186350; UniProt P19793 RXRA; UniProt F1D8Q5; UniProt Q6P3U7; hgnc HGNC:10477. Original Kegg Entry Description for “RXRA, FLJ00280, FLJ00318, FLJ16020, FLJ16733, MGC102720, NR2B1”: retinoid X receptor, alpha
- SCARB1: symbol qual_SCARB1; KEGG hsa:949; GeneID 949; OMIM:601040; Ensembl ENSG00000073060; UniProt Q8WTV0 SCARB1; UniProt F8W8N0 SCARB1; hgnc HGNC:1664. Original Kegg Entry Description for “SCARB1, CD36L1, CLA-1, CLA1, HDLQTL6, MGC138242, SR-BI, SRB1”: scavenger receptor class B, member 1
- LDLR: symbol qual_LDLR; KEGG hsa:3949; GeneID 3949; OMIM:606945; Ensembl ENSG00000130164; UniProt P01130 LDLR; UniProt Q59FQ1 LDLR; UniProt B4DTQ3 LDLR; UniProt B4DR00 LDLR. Original Kegg Entry Description for “LDLR, FH, FHC, LDLCQ2”: low density lipoprotein receptor
- Cholesterol ester: symbol qual_Cholesterol_ester; KEGG C02530; CHEBI:17002. Original Kegg Entry Cholesterol ester Formula: C28H45O2R
- Acetyl-CoA: symbol qual_AcetylCoA; KEGG C00024; CHEBI:15351. Original Kegg Entry Acetyl coenzyme A All given names: Acetyl-CoA Acetyl coenzyme A Formula: C23H38N7O17P3S
- HMGCR: symbol qual_HMGCR; KEGG hsa:3156; GeneID 3156; OMIM:142910; Ensembl ENSG00000113161; UniProt P04035 HMGCR; hgnc HGNC:5006; EC 1.1.1.34. Original Kegg Entry Description for “HMGCR, LDLCQ3”: 3-hydroxy-3-methylglutaryl-CoA reductase
- NCEH1: symbol qual_NCEH1; KEGG hsa:57552; GeneID 57552; OMIM:613234; Ensembl ENSG00000144959; UniProt Q6PIU2 NCEH1; UniProt F5H7K4 NCEH1; hgnc HGNC:29260; EC 3.1.1.-. Original Kegg Entry Description for “NCEH1, AADACL1, NCEH”: neutral cholesterol ester hydrolase 1 (EC:3.1.1.-)
- Endocytosis: symbol qual_Endocytosis; KEGG hsa04144; GO:0006897. Original Kegg Entry Endocytosis - Homo sapiens (human)
- undefined: symbol qual_undefined; KEGG hsa:200931; KEGG hsa:123264. Original Kegg Entry This species is a group, consisting of 2 components: OSTalpha OSTBETA

Logical rules
- NR1H4: 
   inputs: Cholate (qual_Cholate) (regulates)
- RXRA: 
   inputs: NR1H4 (regulates)
- NR1H4: 
   inputs: Cholate (qual_Cholate) (regulates)
- RXRA: 
   inputs: NR1H4 (regulates)
- NR0B2: 
   inputs: NR1H4 (activates)
- ABCB11: 
   inputs: NR1H4 (activates)
- ABCC2: 
   inputs: NR1H4 (activates)
- ABCB4: 
   inputs: NR1H4 (activates)
- undefined: 
   inputs: NR1H4 (activates)
- SCTR: 
   inputs: Vitrum (activates)
- GNAS: 
   inputs: SCTR (activates)
- ADCY: 
   inputs: GNAS (activates)
- cAMP: 
   inputs: ADCY (activates)
- PRK: 
   inputs: cAMP (activates)
- CFTR: 
   inputs: PRK (activates)
- CYP7A1: 
   inputs: NR0B2 (inhibits)
- SLCO1: 
   inputs: NR0B2 (inhibits)
- SLC10A1: 
   inputs: NR0B2 (inhibits)